Drug: Disoxaril (USAN/INN)
KEGG drug D03874

Properties:
- Formula: C20H26N2O3
- Exact mass: 342.1943
- Mol weight: 342.43

Efficacy:
- Antiviral

Targets:
- Coxsackievirus VP1

Classification:
- Antimicrobials > Antivirals > Entry, fusion or uncoating inhibitor > Enterovirus VP1

Comment:
- Same as: C06496

Cross-references:
- CAS: 87495-31-6
- PubChem: 17397958
- ChEBI: 3846
- PDB-CCD: W71[PDBj]
- LigandBox: D03874
- J-GLOBAL: J22.038H
